MNXR194487: reaction in the MetaNetX namespace

Reaction: a (9Z,12Z)-octadecadienoyl-containing triacyl-sn-glycerol (MNXM1089575) + an N-(34-hydroxytetratriacontenoyl)-sphing-4-enine (MNXM1133374) = an N-(34-(9Z,12Z-octadecadienoyloxy)-tetratriacontenoyl)-sphing-4-enine (MNXM1133379) + a diacylglycerol (MNXM738567)
Not balanced or not checked.
Compounds:
- a (9Z,12Z)-octadecadienoyl-containing triacyl-sn-glycerol (MNXM1089575; chebi:144774), C6H5O6*3, charge 0, SMILES [*]C(=O)OCC(COC([*])=O)OC([*])=O
- an N-(34-hydroxytetratriacontenoyl)-sphing-4-enine (MNXM1133374; chebi:157646), C20H39NO4*, charge 0, SMILES CCCCCCCCCCCCC/C=C/[C@@H](O)[C@H](CO)NC(=O)[*]CO
- an N-(34-(9Z,12Z-octadecadienoyloxy)-tetratriacontenoyl)-sphing-4-enine (MNXM1133379; chebi:157656), C37H67NO5*, charge 0, SMILES CCCCC/C=C\C/C=C\CCCCCCCC(=O)OC[*]C(=O)N[C@@H](CO)[C@H](O)/C=C/CCCCCCCCCCCC
- a diacylglycerol (MNXM738567; chebi:18035), C3H5O3*3, charge 0, SMILES [*]OCC(CO[*])O[*]

The same reaction in each source database:
- Rhea 65672: an N-(34-hydroxytetratriacontenoyl)-sphing-4-enine + a (9Z,12Z)-octadecadienoyl-containing triacyl-sn-glycerol = an N-(34-(9Z,12Z-octadecadienoyloxy)-tetratriacontenoyl)-sphing-4-enine + a diacylglycerol
